Pathway figure: VEGF targets the tumour cell
Paper: VEGF targets the tumour cell. Hira Lal Goel, et al. Nat Rev Cancer. ;13(12):871-882. PMC4011842, F4
Candidate Homo sapiens genes, from OCR of the figure and alias matching: KDR, IGF1R, NAP1L1, NRP1, OPTN, VEGFA, VEGFB, VEGFC, VEGFD, PGF

Caption: The functional importance of vascular endothelial growth factors (VEGFs) and VEGF receptors — that is, neuropilins (NRPs) and VEGF receptor tyrosine kinases (RTKs) — that are expressed by tumour cells, in particular those that are expressed by cancer stem cells (beige cells), provides an important opportunity for the development of new therapeutic approaches, especially for highly aggressive tumours. These approaches have the potential to promote tumour regression and to improve the response to standard chemotherapy and radiation therapy. So far, strategies that inhibit VEGF signalling have primarily focused on targeting angiogenesis using either bevacizumab to inhibit VEGF or tyrosine kinase inhibitors (TKIs) that target VEGF RTKs such as VEGF receptor 2 (VEGFR2). NRPs are becoming recognized as crucial effectors of autocrine VEGF signalling in tumours, and more emphasis should be placed on targeting them therapeutically. Although some side effects were observed during the initial clinical use of a humanized NRP1 antibody, targeting NRPs is still a potentially effective strategy, and approaches need to be developed that minimize these side effects. It is also important to note that bevacizumab does not inhibit the binding of VEGF to NRPs, which highlights the importance of targeting NRPs directly and developing VEGF-specific reagents (such as placental growth factor (PLGF)-specific antibodies) that inhibit NRP binding. Targeting NRPs can result in compensatory signalling by other growth factor receptors, which indicates the potential importance of using a combination therapy. This possibility is shown by the compensatory insulin-like growth factor 1 receptor (IGF1R) signalling that occurs in prostate cancer, and it is likely that other mechanisms of compensation in response to VEGF pathway inhibition will be discovered for other tumour cells. These approaches may benefit from the use of conventional chemotherapy to reduce overall tumour burden.
